3-methylundecanoyl-CoA + 2-oxoglutarate + O2 = 2-hydroxy-3-methylundecanoyl-CoA + succinate + CO2
Rhea reaction RHEA:55184

Left side:
- 3-methylundecanoyl-CoA [3-methylundecanoyl-CoA(4−)]: CHEBI:84183; formula C33H54N7O17P3S, charge -4; SMILES CCCCCCCCC(C)CC(=O)SCCNC(=O)CCNC(=O)[C@H](O)C(C)(C)COP(=O)([O-])OP(=O)([O-])OC[C@H]1O[C@@H](n2cnc3c(N)ncnc32)[C@H](O)[C@@H]1OP(=O)([O-])[O-]
- 2-oxoglutarate [2-oxoglutarate(2−)]: CHEBI:16810; formula C5H4O5, charge -2; SMILES O=C([O-])CCC(=O)C(=O)[O-]
- O2 [dioxygen]: CHEBI:15379; formula O2, charge 0; SMILES O=O
Right side:
- 2-hydroxy-3-methylundecanoyl-CoA [2-hydroxy-3-methylundecanoyl-CoA(4−)]: CHEBI:138632; formula C33H54N7O18P3S, charge -4; SMILES CCCCCCCCC(C)C(O)C(=O)SCCNC(=O)CCNC(=O)[C@H](O)C(C)(C)COP(=O)([O-])OP(=O)([O-])OC[C@H]1O[C@@H](n2cnc3c(N)ncnc32)[C@H](O)[C@@H]1OP(=O)([O-])[O-]
- succinate [succinate(2−)]: CHEBI:30031; formula C4H4O4, charge -2; SMILES O=C([O-])CCC(=O)[O-]
- CO2 [carbon dioxide]: CHEBI:16526; formula CO2, charge 0; SMILES O=C=O
Reaction SMILES (left to right): CCCCCCCCC(C)CC(=O)SCCNC(=O)CCNC(=O)[C@H](O)C(C)(C)COP(=O)([O-])OP(=O)([O-])OC[C@H]1O[C@@H](N2C=NC3=C2N=CN=C3N)[C@H](O)[C@@H]1OP(=O)([O-])[O-].O=C([O-])CCC(=O)C(=O)[O-].O=O>>CCCCCCCCC(C)C(O)C(=O)SCCNC(=O)CCNC(=O)[C@H](O)C(C)(C)COP(=O)([O-])OP(=O)([O-])OC[C@H]1O[C@@H](N2C=NC3=C2N=CN=C3N)[C@H](O)[C@@H]1OP(=O)([O-])[O-].O=C([O-])CCC(=O)[O-].O=C=O
Status: approved, chemically balanced.
Specific form of: a 3-methyl fatty acyl-CoA + 2-oxoglutarate + O2 = a 2-hydroxy-3-methyl fatty acyl-CoA + succinate + CO2 (RHEA:43996)

Enzymes curated in Swiss-Prot (4 proteins, 4 organisms):
- Homo sapiens (Human): PHYH, Phytanoyl-CoA dioxygenase, peroxisomal (O14832; physiological direction left-to-right; experimental; PMID:12923223)
- Bos taurus (Bovine): PHYH, Phytanoyl-CoA dioxygenase, peroxisomal (O18778; physiological direction left-to-right; by similarity)
- Mus musculus (Mouse): Phyh, Phytanoyl-CoA dioxygenase, peroxisomal (O35386; physiological direction left-to-right; by similarity)
- Rattus norvegicus (Rat): Phyh, Phytanoyl-CoA dioxygenase, peroxisomal (P57093; physiological direction left-to-right; by similarity)

Literature: PMID:12923223
